Protoporphyrin-IX biosynthesis in Homo sapiens (Human)

Class: Porphyrin-containing compound metabolism

Sub-pathway: 5-aminolevulinate from glycine
Step 1 of 1: 5-aminolevulinate synthase, non-specific, mitochondrial, gene ALAS1, UniProt P13196, EC 2.3.1.37
  succinyl-CoA + glycine + H(+) => 5-aminolevulinate + CO2 + CoA [RHEA:12921] PMID:16234850, PMID:17975826
  Cofactors: pyridoxal 5'-phosphate
  Regulation: Activity increases about 2-fold over 72 hours of hypoxia compared with normoxia (PubMed:16234850). Activity increases in the presence of phenobarbital, chenodeoxycholic and NR1H4/FXR-specific agonist GW4064 (PubMed:17975826).
  Location: Mitochondrion inner membrane; Peripheral membrane protein
Step 1 of 1: 5-aminolevulinate synthase, erythroid-specific, mitochondrial, gene ALAS2, UniProt P22557, EC 2.3.1.37
  succinyl-CoA + glycine + H(+) => 5-aminolevulinate + CO2 + CoA [RHEA:12921] PMID:14643893, PMID:21252495, PMID:21309041, PMID:21653323, PMID:32499479, PMID:34492704
  succinyl-CoA + glycine + H(+) => 5-aminolevulinate + CO2 + CoA [RHEA:12921] PMID:14643893
  succinyl-CoA + glycine + H(+) => 5-aminolevulinate + CO2 + CoA [RHEA:12921] PMID:14643893
  succinyl-CoA + glycine + H(+) => 5-aminolevulinate + CO2 + CoA [RHEA:12921] PMID:14643893
  Cofactors: pyridoxal 5'-phosphate
  Regulation: Down-regulated by itaconyl-CoA which acts as a competitive inhibitor of succinyl-CoA substrate.
  Location: Mitochondrion inner membrane; Peripheral membrane protein. [Isoform 4]: Mitochondrion inner membrane; Peripheral membrane protein
  Evidence for the pathway: curator inference (PMID:32499479)

Sub-pathway: coproporphyrinogen-III from 5-aminolevulinate
Step 1 of 4: Delta-aminolevulinic acid dehydratase, gene ALAD, UniProt P13716, EC 4.2.1.24
  2 5-aminolevulinate = porphobilinogen + 2 H2O + H(+) [RHEA:24064] PMID:11032836, PMID:12897770, PMID:19812033
  Cofactors: Zn(2+)
  Regulation: Can alternate between a fully active homooctamer and a low-activity homohexamer. A bound magnesium ion may promote the assembly of the fully active homooctamer. The magnesium-binding site is absent in the low-activity homohexamer. Inhibited by compounds that favor the hexameric state. Inhibited by divalent lead ions. The lead ions partially displace the zinc cofactor.
  Location: Cytoplasm, cytosol
  Evidence for the pathway: experimental (PMID:11032836, PMID:19812033)
Step 2 of 4: Porphobilinogen deaminase, gene HMBS, UniProt P08397, EC 2.5.1.61
  4 porphobilinogen + H2O => hydroxymethylbilane + 4 NH4(+) [RHEA:13185] PMID:18004775, PMID:18936296, PMID:19138865, PMID:23815679
  Cofactors: dipyrromethane
  Location: Cytoplasm, cytosol
  Function: As part of the heme biosynthetic pathway, catalyzes the sequential polymerization of four molecules of porphobilinogen to form hydroxymethylbilane, also known as preuroporphyrinogen (PubMed:18004775, PubMed:18936296, PubMed:19138865, PubMed:23815679). Catalysis begins with the assembly of the dipyrromethane cofactor by the apoenzyme from two molecules of porphobilinogen or from preuroporphyrinogen. The covalently linked cofactor acts as a primer, around which the tetrapyrrole product is assembled (PubMed:18936296). In the last step of catalysis, the product, preuroporphyrinogen, is released, leaving the cofactor bound to the holodeaminase intact (PubMed:18936296).
  Evidence for the pathway: experimental (PMID:19138865)
Step 3 of 4: Uroporphyrinogen-III synthase, gene UROS, UniProt P10746, EC 4.2.1.75
  hydroxymethylbilane = uroporphyrinogen III + H2O [RHEA:18965] PMID:11689424, PMID:18004775
  Location: Cytoplasm, cytosol
  Function: Catalyzes cyclization of the linear tetrapyrrole, hydroxymethylbilane, to the macrocyclic uroporphyrinogen III, the branch point for the various sub-pathways leading to the wide diversity of porphyrins (PubMed:11689424, PubMed:18004775). Porphyrins act as cofactors for a multitude of enzymes that perform a variety of processes within the cell such as methionine synthesis (vitamin B12) or oxygen transport (heme) (PubMed:11689424, PubMed:18004775).
  Evidence for the pathway: experimental (PMID:11689424, PMID:18004775)
Step 4 of 4: Uroporphyrinogen decarboxylase, gene UROD, UniProt P06132, EC 4.1.1.37
  uroporphyrinogen III + 4 H(+) => coproporphyrinogen III + 4 CO2 [RHEA:19865] PMID:11069625, PMID:14633982, PMID:18004775, PMID:21668429
  uroporphyrinogen I + 4 H(+) => coproporphyrinogen I + 4 CO2 [RHEA:31239] PMID:11719352, PMID:14633982, PMID:21668429
  Location: Cytoplasm, cytosol
  Evidence for the pathway: experimental (PMID:11069625, PMID:11719352, PMID:14633982, PMID:21668429)

Sub-pathway: protoporphyrinogen-IX from coproporphyrinogen-III (O2 route)
Step 1 of 1: Oxygen-dependent coproporphyrinogen-III oxidase, mitochondrial, gene CPOX, UniProt P36551, EC 1.3.3.3
  coproporphyrinogen III + O2 + 2 H(+) => protoporphyrinogen IX + 2 CO2 + 2 H2O [RHEA:18257] PMID:8159699
  Location: Mitochondrion intermembrane space
  Evidence for the pathway: experimental (PMID:8159699)

Sub-pathway: protoporphyrin-IX from protoporphyrinogen-IX
Step 1 of 1: Protoporphyrinogen oxidase, gene PPOX, UniProt P50336, EC 1.3.3.4
  protoporphyrinogen IX + 3 O2 = protoporphyrin IX + 3 H2O2 [RHEA:25576] PMID:21048046, PMID:23467411
  Cofactors: FAD
  Location: Mitochondrion inner membrane; Peripheral membrane protein; Intermembrane side
  Evidence for the pathway: experimental (PMID:21048046, PMID:23467411)
